MNXR146404: 2-succinyl-5-enolpyruvyl-6-hydroxy-3-cyclohexene-1-carboxylate synthase

Reaction: 2-oxoglutarate + H(+) + isochorismate = CO2 + 5-enolpyruvoyl-6-hydroxy-2-succinyl-cyclohex-3-ene-1-carboxylate
Mass and charge balanced.
Compounds:
- 2-oxoglutarate (MNXM1368744; chebi:16810), C5H4O5, charge -2, SMILES O=C([O-])CCC(=O)C(=O)[O-]
- H(+) (MNXM1; mnx:PROTON), H, charge 1, SMILES [H+]
- isochorismate (MNXM799; chebi:29780), C10H8O6, charge -2, SMILES C=C(O[C@H]1C=CC=C(C(=O)[O-])[C@@H]1O)C(=O)[O-]
- CO2 (MNXM13; chebi:16526), CO2, charge 0, SMILES O=C=O
- 5-enolpyruvoyl-6-hydroxy-2-succinyl-cyclohex-3-ene-1-carboxylate (MNXM730931; chebi:58818), C14H13O9, charge -3, SMILES C=C(O[C@H]1C=C[C@H](C(=O)CCC(=O)[O-])[C@@H](C(=O)[O-])[C@@H]1O)C(=O)[O-]
EC numbers: 2.2.1.9 (2-succinyl-5-enolpyruvyl-6-hydroxy-3-cyclohexene-1-carboxylic-acid synthase)

The same reaction in each source database:
- BiGG SEPHCHCS (2-succinyl-5-enolpyruvyl-6-hydroxy-3-cyclohexene-1-carboxylate synthase): 2-succinyl-5-enolpyruvyl-6-hydroxy-3-cyclohexene-1-carboxylate + CO2 CO2 = 2-Oxoglutarate + H+ + Isochorismate
- KEGG R08165 (2-succinyl-5-enolpyruvyl-6-hydroxy-3-cyclohexene-1-carboxylate synthase): Isochorismate + 2-Oxoglutarate <=> 2-Succinyl-5-enolpyruvyl-6-hydroxy-3-cyclohexene-1-carboxylate + CO2
- MetaCyc 2.5.1.64-RXN: H+ + isochorismate + 2-oxoglutarate => (1R,2S,5S,6S)-2-succinyl-5-enolpyruvyl-6-hydroxycyclohex-3-ene-1-carboxylate + CO2
- Rhea 25593: isochorismate + 2-oxoglutarate + H(+) = 5-enolpyruvoyl-6-hydroxy-2-succinyl-cyclohex-3-ene-1-carboxylate + CO2
- SABIO-RK 12389: 2-Oxoglutarate + Isochorismate = CO2 + 5-Enolpyruvoyl-6-hydroxy-2-succinyl-cyclohex-3-ene-1-carboxylate
- ModelSEED rxn11702 (2-succinyl-5-enolpyruvyl-6-hydroxy-3-cyclohexene-1-carboxylate synthase; 2-succinyl-5-enolpyruvyl-6-hydroxy-3-cyclohexene-1-carboxylate; 2-succinyl-5-enolpyruvyl-6-hydroxy-3-cyclohexene-1-carboxylic-acid synthase; MenD; R08165; SEPHCHC synthase; isochorismate:2-oxoglutarate 4-oxopentanoatetransferase (decarboxylating); synthase): 2-Oxoglutarate + H+ + Isochorismate = CO2 + 2-Succinyl-5-enolpyruvyl-6-hydroxy-3-cyclohexene-1-carboxylate
- ModelSEED rxn17648 (SEPHCHC synthase; 2-succinyl-5-enolpyruvyl-6-hydroxy-3-cyclohexene-1-carboxylate; 2-succinyl-5-enolpyruvyl-6-hydroxy-3-cyclohexene-1-carboxylate synthase; 2-succinyl-5-enolpyruvyl-6-hydroxy-3-cyclohexene-1-carboxylic-acid synthase; 2.5.1.64-RXN.d; MenD; isochorismate:2-oxoglutarate 4-oxopentanoatetransferase (decarboxylating); synthase): 2-Oxoglutarate + H+ + Isochorismate = CO2 + 2-Succinyl-5-enolpyruvyl-6-hydroxy-3-cyclohexene-1-carboxylate
- VMH SEPHCHS: h + 2-Oxoglutarate + Isochorismate => Carbon dioxide + 2-Succinyl-5-enolpyruvyl-6-hydroxy-3-cyclohexene-1-carboxylate
